Curated chemical-gene interactions, Comparative Toxicogenomics Database
Organism: Mus musculus

The compound results in decreased phosphorylation of protein:
- Creb1 (PMID 17135264)

The compound results in decreased activity of protein:
- Nos2 (PMID 12054156)

The compound affects the expression of mRNA:
- Nos3 (PMID 18483403)

Interactions in context:
- the compound inhibits the reaction [Paraquat results in decreased activity of ACE protein] (PMID 12161173)
- the compound inhibits the reaction [Pyruvaldehyde results in increased cleavage of AGER protein] (PMID 26723916, 29148590)
- the compound inhibits the reaction [Cardiotoxins results in increased phosphorylation of BCL2 protein] (PMID 17786558)
- [the compound results in decreased activity of NOS2 protein] which results in decreased expression of BCL2 mRNA (PMID 17135264)
- the compound inhibits the reaction [Cardiotoxins results in increased cleavage of CASP9 protein] (PMID 17786558)
- [the compound results in decreased activity of NOS2 protein] which results in increased expression of CXCR2 protein (PMID 17138957)
- the compound inhibits the reaction [Spermidine results in increased expression of GCLM mRNA] (PMID 12763045)
- the compound inhibits the reaction [Pyruvaldehyde results in decreased activity of GLO1 protein] (PMID 26723916, 29148590)
- the compound inhibits the reaction [Spermidine results in increased expression of GSTA1 mRNA] (PMID 12763045)
- the compound inhibits the reaction [Spermidine results in increased expression of GSTM1 mRNA] (PMID 12763045)
- the compound inhibits the reaction [titanium dioxide results in increased expression of HIF1A protein] (PMID 25406100)
- the compound inhibits the reaction [Pyruvaldehyde results in decreased expression of HMOX1 protein] (PMID 29148590)
- the compound inhibits the reaction [[Lipopolysaccharides co-treated with IFNG protein] results in increased activity of NOS2 protein] (PMID 12892526)
- the compound inhibits the reaction [[Lipopolysaccharides co-treated with IFNG protein] results in increased metabolism of Nitric Oxide] (PMID 11498278)
- the compound inhibits the reaction [Lipopolysaccharides promotes the reaction [IFNG protein results in increased abundance of Nitric Oxide]] (PMID 7689037)
- the compound inhibits the reaction [[TNF protein co-treated with IFNG protein] results in increased chemical synthesis of Nitric Oxide] (PMID 12612912)
- the compound inhibits the reaction [titanium dioxide results in increased expression of IL1B mRNA] (PMID 25406100)
- the compound inhibits the reaction [Pyruvaldehyde results in increased expression of IL6 protein] (PMID 25042521, 26723916, 29148590)
- the compound inhibits the reaction [Lipopolysaccharides results in increased activity of NOS2 protein] (PMID 21397503)
- the compound inhibits the reaction [NOS2 protein results in increased susceptibility to Acetaminophen] (PMID 14550746)
- the compound inhibits the reaction [[Paraquat co-treated with Maneb] results in increased expression of NOS2 mRNA] (PMID 20455021)
- the compound inhibits the reaction [titanium dioxide results in increased expression of NOS2 protein] (PMID 25406100)
- TNFRSF1A protein affects the reaction [the compound inhibits the reaction [NOS2 protein results in increased susceptibility to Acetaminophen]] (PMID 14550746)
- the compound inhibits the reaction [Glucose results in decreased expression of and results in decreased phosphorylation of NOS3 protein] (PMID 18483403)
- the compound inhibits the reaction [Spermidine results in increased activity of NQO1 protein] (PMID 12763045)
- the compound inhibits the reaction [Spermidine results in increased expression of NQO1 mRNA] (PMID 12763045)
- the compound inhibits the reaction [Spermine results in increased activity of NQO1 protein] (PMID 12763045)
- [Pyruvaldehyde co-treated with the compound] results in increased expression of PPARGC1A protein (PMID 26723916)
- the compound inhibits the reaction [Glucose results in decreased expression of SOD2 protein] (PMID 18483403)
- the compound inhibits the reaction [titanium dioxide results in increased expression of TGFB1 mRNA] (PMID 25406100)
- the compound inhibits the reaction [[Paraquat co-treated with Maneb] results in increased expression of TH protein] (PMID 20455021)
- the compound inhibits the reaction [Pyruvaldehyde results in increased expression of TNF protein] (PMID 25042521, 26723916)
- the compound inhibits the reaction [titanium dioxide results in increased expression of TNF mRNA] (PMID 25406100)
- the compound inhibits the reaction [Spermidine results in increased expression of UGT1A6 mRNA] (PMID 12763045)

Effects on cell and tissue processes:
- [the compound results in decreased activity of NOS2 protein] inhibits the reaction [Zymosan results in increased adipose tissue development], in Adipose Tissue (PMID 18198303)
- the compound inhibits the reaction [Cardiotoxins results in increased apoptotic process], in Muscle, Skeletal, Muscle Cells (PMID 17786558)
- the compound inhibits the reaction [Dinoprostone results in increased apoptotic process], in Eosinophils (PMID 15491851)
- the compound results in increased apoptotic process, in Spleen, B-Lymphocytes (PMID 9058596)
- the compound inhibits the reaction [Pyruvaldehyde results in decreased ATP biosynthetic process], in Bone and Bones, Cell Line (PMID 26723916)
- the compound inhibits the reaction [Pyruvaldehyde results in increased cell death], in Bone and Bones, Cell Line (PMID 26723916)
- the compound inhibits the reaction [Pyruvaldehyde results in increased cell death], in Skull, Cell Line (PMID 25042521)
- the compound inhibits the reaction [Dinoprostone results in decreased cell differentiation], in Eosinophils (PMID 15491851)
- the compound results in decreased cell population proliferation, in Spleen, B-Lymphocytes (PMID 9058596)
- the compound inhibits the reaction [Pyruvaldehyde results in decreased glutathione biosynthetic process], in Skull, Cell Line (PMID 25042521)
- [the compound results in decreased activity of NOS2 protein] which results in increased leukocyte chemotaxis, in Neutrophils (PMID 17138957)
- [the compound co-treated with Acetaminophen] results in increased membrane lipid catabolic process, in Liver (PMID 11890740)
- the compound inhibits the reaction [Pyruvaldehyde results in decreased nitric oxide biosynthetic process], in Bone and Bones, Cell Line (PMID 26723916)
- the compound inhibits the reaction [Pyruvaldehyde results in decreased nitric oxide biosynthetic process], in Skull, Cell Line (PMID 25042521)
- the compound inhibits the reaction [Pyruvaldehyde results in increased protein modification process], in Skull, Cell Line (PMID 25042521, 28986142)
- the compound inhibits the reaction [[Pyruvaldehyde results in increased protein modification process] which results in increased abundance of imidazolone], in Bone and Bones, Cell Line (PMID 29148590)
- the compound inhibits the reaction [Pyruvaldehyde results in increased reactive oxygen species biosynthetic process], in Skull, Cell Line (PMID 25042521)
- the compound inhibits the reaction [Pyruvaldehyde results in increased reactive oxygen species biosynthetic process], in Bone and Bones, Cell Line, Intracellular Space (PMID 29148590)
- the compound inhibits the reaction [Pyruvaldehyde affects regulation of mitochondrial membrane potential], in Bone and Bones, Cell Line (PMID 26723916)
- the compound inhibits the reaction [Pyruvaldehyde affects regulation of mitochondrial membrane potential], in Bone and Bones, Cell Line, Mitochondria (PMID 29148590)
- the compound inhibits the reaction [Pyruvaldehyde results in increased superoxide anion generation], in Bone and Bones, Cell Line (PMID 26723916)
- the compound inhibits the reaction [Pyruvaldehyde results in increased superoxide anion generation], in Skull, Cell Line, Mitochondria (PMID 25042521)
- the compound inhibits the reaction [Pyruvaldehyde results in increased superoxide anion generation], in Bone and Bones, Cell Line, Mitochondria (PMID 29148590)

Compound: pimagedine (MeSH C004479)
